Pathway figure: Mapping of the tyrosine metabolism pathways involved in CmPht1;2 Oe1 response to LP compared with WT based on KEGG
Paper: Overexpression of Phosphate Transporter Gene CmPht1;2 Facilitated Pi Uptake and Alternated the Metabolic Profiles of Chrysanthemum Under Phosphate Deficiency. Chen Liu, et al. Front Plant Sci. 2018;9:686. PMC6062769, F11

Caption: Mapping of the tyrosine metabolism pathways involved in CmPht1;2 Oe1 response to LP compared with WT based on KEGG. Blue circles indicate metabolites that were downregulated in the CmPht1;2 Oe1 compared with WT. Red circles indicate metabolites that were upregulated inCmPht1;2 Oe1 compared with WT. Boxes indicate the enzymes involved in this pathway.
